Pathway: selenocysteinyl-tRNA(Sec) biosynthesis
Organism: Chloroflexus aurantiacus (strain ATCC 29366 / DSM 635 / J-10-fl)

Class: Aminoacyl-tRNA biosynthesis

Sub-pathway: L-seryl-tRNA(Sec) from L-serine and tRNA(Sec)
Step 1 of 1: Serine--tRNA ligase, gene serS (Caur_0444), UniProt A9WE34, EC 6.1.1.11
  tRNA(Ser) + L-serine + ATP = L-seryl-tRNA(Ser) + AMP + diphosphate + H(+) [RHEA:12292]
  tRNA(Sec) + L-serine + ATP = L-seryl-tRNA(Sec) + AMP + diphosphate + H(+) [RHEA:42580]
  Location: Cytoplasm
  Evidence for the pathway: by sequence model
